# LINC00242
Organism: Homo sapiens
Identifier: Q5T6M2
Protein name: Putative uncharacterized protein encoded by LINC00242

Regulation collected from pathway and interaction resources:
E2F4 (Transcription factor E2F4) regulates transcription of LINC00242 [HTRIdb; PMID 17531812]